Xenopus tmem79 role in regulation of frizzled in wnt signaling.
Organism: Xenopus laevis
Type: Gene Ontology causal activity model
Gene products: fzd1.L, tmem79.L, usp8.L

Activities in causal order:
1. activity of tmem79.L [morpholino experiment: PMID 32924931]
   is causally upstream of, negative effect (-) step 2 (usp8.L deubiquitinase activity) [morpholino experiment: PMID 32924931]
2. deubiquitinase activity, enabled by usp8.L [morpholino experiment: PMID 32924931]
   is causally upstream of or within, negative effect (-) step 3 (Wnt receptor catabolic process) [morpholino experiment: PMID 32924931]
3. Wnt receptor catabolic process
   input: fzd1.L [PMID 32924931]
   is causally upstream of or within, negative effect (-) step 4 (Wnt signaling pathway) [morpholino experiment: PMID 32924931]
4. Wnt signaling pathway
   is causally upstream of or within head development [morpholino experiment: PMID 32924931]
5. activity of tmem79.L [sequence similarity: PMID 32924931]
   occurs in: cis-Golgi network membrane [PMID 32924931]